An enzyme

The enzyme described above: Transferred to 1.14.14.46
EC 1.14.15.12
Class: Oxidoreductases > Acting on paired donors, with incorporation or reduction of molecular oxygen > With reduced iron-sulfur protein as one donor, and incorporation of one atom of oxygen into the other donor

[Comment]
* Transferred entry: pimeloyl-[acyl-carrier protein] synthase. Now EC 1.14.14.46, pimeloyl-[acyl-carrier protein] synthase

[History]
* EC 1.14.15.12 created 2013, deleted 2017
